RHEA:64416: D-xylose 1-dehydrogenase (NADP(+), D-xylono-1,4-lactone-forming)

Enzyme classification: EC 1.1.1.424, D-xylose 1-dehydrogenase (NADP(+), D-xylono-1,4-lactone-forming)
Equation: D-xylofuranose + NADP(+) = D-xylono-1,4-lactone + NADPH + H(+)
Left side:
- D-xylofuranose: CHEBI:146758; formula C5H10O5, charge 0; SMILES OC[C@H]1OC(O)[C@H](O)[C@H]1O
- NADP(+) [NADP(3−)]: CHEBI:58349; formula C21H25N7O17P3, charge -3; SMILES NC(=O)c1ccc[n+]([C@@H]2O[C@H](COP(=O)([O-])OP(=O)([O-])OC[C@H]3O[C@@H](n4cnc5c(N)ncnc54)[C@H](OP(=O)([O-])[O-])[C@@H]3O)[C@@H](O)[C@H]2O)c1
Right side:
- D-xylono-1,4-lactone: CHEBI:16392; formula C5H8O5, charge 0; SMILES O=C1O[C@H](CO)[C@H](O)[C@H]1O
- NADPH [NADPH(4−)]: CHEBI:57783; formula C21H26N7O17P3, charge -4; SMILES NC(=O)C1=CN([C@@H]2O[C@H](COP(=O)([O-])OP(=O)([O-])OC[C@H]3O[C@@H](n4cnc5c(N)ncnc54)[C@H](OP(=O)([O-])[O-])[C@@H]3O)[C@@H](O)[C@H]2O)C=CC1
- H(+) [hydron]: CHEBI:15378; formula H, charge 1; SMILES [H+]
Reaction SMILES (left to right): OC[C@H]1OC(O)[C@H](O)[C@H]1O.NC(=O)C1=CC=C[N+]([C@@H]2O[C@H](COP(=O)([O-])OP(=O)([O-])OC[C@H]3O[C@@H](N4C=NC5=C4N=CN=C5N)[C@H](OP(=O)([O-])[O-])[C@@H]3O)[C@@H](O)[C@H]2O)=C1>>O=C1O[C@H](CO)[C@H](O)[C@H]1O.NC(=O)C1=CN([C@@H]2O[C@H](COP(=O)([O-])OP(=O)([O-])OC[C@H]3O[C@@H](N4C=NC5=C4N=CN=C5N)[C@H](OP(=O)([O-])[O-])[C@@H]3O)[C@@H](O)[C@H]2O)C=CC1.[H+]
Status: approved, chemically balanced.
Gene Ontology function: GO:0004090 carbonyl reductase (NADPH) activity
Cross-references: MetaCyc RXN-21503
Specific form of: a secondary alcohol + NADP(+) = a ketone + NADPH + H(+) (RHEA:19257)

Enzymes curated in Swiss-Prot (2 proteins, 2 organisms):
- Haloarcula marismortui (strain ATCC 43049 / DSM 3752 / JCM 8966 / VKM B-1809) (Halobacterium marismortui): gfo6, D-xylose 1-dehydrogenase [NADP(+)] (Q5UY95; experimental; PMID:15342590)
- Haloferax volcanii (strain ATCC 29605 / DSM 3757 / JCM 8879 / NBRC 14742 / NCIMB 2012 / VKM B-1768 / DS2) (Halobacterium volcanii): xacA, D-xylose 1-dehydrogenase [NADP(+)] 1 (D4GP29; experimental; PMID:28854683, PMID:19584053)

Literature: PMID:15342590, PMID:28854683, PMID:19584053
